Creatine metabolism

Organism: Homo sapiens
Source: Reactome R-HSA-71288; GO: creatine metabolic process (GO:0006600)

Part of: Amino acid and derivative metabolism

In humans, creatine is synthesized primarily in the liver and kidney, from glycine, arginine, and S-adenosylmethionine, in a sequence of two reactions. From the liver, creatine is exported to tissues such as skeletal muscle and brain, where it undergoes phosphorylation and serves as a short-term energy store. The mechanism by which creatine leaves producer tissues is unclear, but its uptake by consumer tissues is mediated by the SLC6A8 transporter.
Once formed, phosphocreatine undergoes a slow spontaneous reaction to form creatinine, which is excreted from the body.
PMID: 9706223, 10893433

Steps in order:

1. arginine + glycine => ornithine + guanidoacetate
Glycine amindinotransferase, localized to the mitochondrial intermembrane space, catalyzes the reaction of arginine and glycine to form guanidinoacetate and ornithine. The active form of the enzyme is a dimer (Humm et al. 1997 {EMBO J]; Humm et al 1997 [Biochem J]). Its function in vivo has been confirmed by molecular and biochemical studies of patients deficient in the enzyme (Item et al. 2001).
Gly + L-Arg → L-Orn + GAA
Takes place in: mitochondrial intermembrane space
Catalysed by: GATM dimer, glycine amidinotransferase activity (EC 2.1.4.1)
Where:
  Gly = glycine zwitterion
  L-Arg = L-argininium(1+)
  L-Orn = L-ornithinium(1+)
  GAA = guanidinoacetic acid zwitterion
  GATM dimer = complex of 2 GATM
PMID: 9218780, 9148748, 11555793
Leads to: step 2

2. guanidinoacetate + S-adenosylmethionine => creatine + S-adenosylhomocysteine
Cytosolic guanidinoacetate methyltransferase catalyzes the reaction of S-adenosylmethionine and guanidinoacetate to form S-adenosylhomocysteine and creatine (Stockler et al. 1996).
GAA + SAM → CRET + H+ + SAH
Takes place in: cytosol
Catalysed by: GAMT, methyltransferase activity (EC 2.1.1)
Where:
  SAM = S-adenosyl-L-methionine zwitterion
  CRET = creatine zwitterion
  SAH = S-adenosyl-L-homocysteine zwitterion
PMID: 8651275
Leads to: step 4, step 5

3. Creatine transport across the plasma membrane
The SLC6A8 transport protein associated with the plasma membrane mediates the uptake of extracellular creatine and a sodium ion (Sora et al. 1994). Molecular and biochemical studies of patients deficient in SLC6A8 protein confirm this function in vivo (e.g., Salomons et al. 2003).
CRET [extracellular region] + Na+ [extracellular region] → Na+ [cytosol] + CRET [cytosol]
Catalysed by: SLC6A8-like proteins [plasma membrane], creatine:sodium symporter activity
Where:
  SLC6A8-like proteins = any of SLC6A8, SLC6A11, SLC6A12, SLC6A7
PMID: 12889669, 7945388
Leads to: step 4, step 5

4. creatine + ATP => N-phosphocreatine + ADP + H(+)
Creatine kinase octamers associated with the inner mitochondrial membrane catalyze the reaction of creatine and ATP to form phosphocreatine and ADP. Two mitochondrial creatine kinase proteins have been identified, one encoded by CKMT1A and B that is found in many tissues and one encoded by CKMT2 that is found in sarcomeres (Haas et al. 1988; Haas and Straus 1990). Studies of sarcomeric creatine kinase octamers suggest that their organization and association with phospholipids in the inner mitochondrial membrane may facilitate energy transfer from ATP generated in the mitochondrial matrix to cytosolic phosphocreatine (Khuchua et al. 1998; Schlattner et al. 2004).
CRET + ATP → ADP + Pcr + H+
Takes place in: cytosol
Catalysed by: CK octamers [mitochondrial inner membrane], creatine kinase activity (EC 2.7.3.2)
Where:
  Pcr = N-phosphocreatinate(2-)
  CK octamers = any of creatine kinase, sarcomeric, octamer, creatine kinase, ubiquitous, octamer
  creatine kinase, sarcomeric, octamer = complex of 8 CKMT2
  creatine kinase, ubiquitous, octamer = complex of 8 CKMT1A
PMID: 9722522, 2914937, 15044463, 2324105
Leads to: step 6

5. creatine + ATP => N-phosphocreatine + ADP + H(+)
Cytosolic creatine kinase catalyzes the reaction of creatine and ATP to form phosphocreatine and ADP. The active form of the enzyme is a dimer. Monomers of the cytosolic enzyme occur in two isoforms, B and M, so called because of their abundance in brain and muscle respectively. The enzyme is widely expressed in the body and many tissues express both isoforms. Both homo- (BB, MM) and heterodimers (BM) are catalytically active.
CRET + ATP → ADP + Pcr + H+
Takes place in: cytosol
Catalysed by: CKB, CKM, creatine kinase activity (EC 2.7.3.2)
Where:
  CKB, CKM = any of creatine kinase BB dimer, creatine kinase BM dimer, creatine kinase MM dimer
  creatine kinase BB dimer = complex of 2 CKB
  creatine kinase BM dimer = complex of CKB, CKM
  creatine kinase MM dimer = complex of 2 CKM
PMID: 16981706
Leads to: step 6

6. phosphocreatine => creatinine + orthophosphate
Cytosolic phosphocreatine spontaneously cyclizes to yield creatinine and orthophosphate (Borsook and Dubnoff 1947). Creatinine cannot be metabolized further and is excreted from the body in the urine. Creatinine formation proceeds at a nearly constant rate and the amount produced by an individual is a function of muscle mass, so urinary creatinine output is clinically useful as a normalization factor in assays of urinary output of other molecules. Iyengar et al. (1985) have suggested that an alternative reaction sequence, proceeding via phosphocreatinine but also spontaneous, may contribute to creatinine formation.
Pcr → Pi + CREAT
Takes place in: cytosol
Where:
  CREAT = creatinine
PMID: 3997888, 20238607

Members (10): CKB, CKM, CKMT1A, CKMT2, GAMT, GATM, SLC6A11, SLC6A12, SLC6A7, SLC6A8